# chromatin remodeling protein
KEGG ortholog K25868
Symbol: EBS, SHL

[Functional classification]
* KEGG Orthology (KO) > Brite Hierarchies > Protein families: genetic information processing > Chromosome and associated proteins
* Chromosome and associated proteins > Eukaryotic type > Chromatin remodeling factors > Other chromatin remodeling factors

[Genes in model organisms]
* Arabidopsis thaliana (thale cress): AT4G04260, EBS, SHL1
* Oryza sativa japonica (Japanese rice): 4342595, 4345596, 4346950

[Cross-references]
* GO: 0035064

[References]
* Pineiro M et al. EARLY BOLTING IN SHORT DAYS is related to chromatin remodeling factors and regulates flowering in Arabidopsis by repressing FT. Plant Cell 15:1552-62 (2003) PMID:12837946
